A human disease entry

Genes:
ASXL2 (ASXL transcriptional regulator 2)

Networks:
Epigenetic regulation by Polycomb complexes (nt06523)

The disease described above: Shashi-Pena syndrome
KEGG disease H02855
Category: Congenital malformation

Shashi-Pena syndrome (SHAPNS) is characterized by distinctive facial features accompanied by variable further clinical findings. Dental anomalies may include early eruption and loss of teeth as well as small and fragile teeth. Most affected individuals have infantile hypotonia. Macrosomia and macrocephaly are also common. Affected individuals can have variable developmental delay. It has been reported that mutations in ASXL2 cause this syndrome. ASXL2 is one of three Polycomb group protein genes that act as histone methyltransferases and are implicated in embryogenesis. ASXL2 has been reported to regulate skeletal, lipid, and glucose homeostasis and cardiac development.

Parent group:
Neurodevelopmental disorder with histone modification defect
Neurodevelopmental disorder with dysmorphic facies
Syndromic neurodevelopmental disorder

Classification:
Human diseases in ICD-11 classification > 20 Developmental anomalies > LD90  Conditions with disorders of intellectual development as a relevant clinical feature
Pathway-based classification of diseases > Cellular process > nt06523  Epigenetic regulation by Polycomb complexes

Cross-references:
ICD-11: LD90.Y
OMIM: 617190

References:
Shashi V et al. De Novo Truncating Variants in ASXL2 Are Associated with a Unique and Recognizable Clinical Phenotype. Am J Hum Genet 99:991-999 (2016) doi:10.1016/j.ajhg.2016.08.017
Izawa T et al. ASXL2 Regulates Glucose, Lipid, and Skeletal Homeostasis. Cell Rep 11:1625-37 (2015) doi:10.1016/j.celrep.2015.05.019
Porter JM et al. Shashi-Pena Syndrome. GeneReviews(1993)
